A compound

Properties
- Formula: C45H72N7O20P3S
- Exact mass: 1155.3766
- Mol weight: 1156.08

Reactions
- this compound + NAD+ <=> 7alpha,12alpha-Dihydroxy-3-oxochol-4-en-24-oyl-CoA + NADH + H+ (R12109, EC 1.3.1.115)

Name of this compound: 7alpha,12alpha-Dihydroxy-3-oxochol-24-oyl-CoA
KEGG compound C21910
Also called: 3-Oxocholoyl-CoA
